Text mining of the figure suggests these Homo sapiens genes: NODAL, CRIPTO, SMAD2

Caption: Model of Cripto’s inhibition of Act B signaling through the Smad2 pathway. Left: Activin (black) signaling via Alk4 (red), ActRII (blue), and Smad2 leads to regulated cell proliferation in many tissues and organs. Right: Cripto-dependent Nodal (yellow) signaling through Smad2 leads to differentiation and patterning in the early embryo. Cripto is represented in green. Center: Cripto inhibits Act B signaling via binding to Alk4 and Act B, resulting in deregulated growth and hyperproliferation. Three possible inhibitory complexes are proposed: Cripto/Act B, Cripto/Alk4, and Cripto/Act B/Alk4. Smad2-p, phospho-Smad2.
Paper: Antibody blockade of the Cripto CFC domain suppresses tumor cell growth in vivo. Heather B. Adkins, et al. J Clin Invest. 2003 Aug 15;112(4):575-587. PMC171388, F7
Pathway figure: Model of Cripto’s inhibition of Act B signaling through the Smad2 pathway
